phospholipase D (EC 3.1.4.4): catalytic mechanism

Phospholipase D catalyses the hydrolysis of phospholipids (normally phosphatidyl choline) into phosphatidic acid (PA) and the polar head group (normally choline). The PA generated can be converted into second messengers such as diacylglycerol (DAG) and is also suggested to cause changes in lipid bilayer properties. Phospholipase D will additionally catalyse transphosphatidylation reactions in vitro when an alcohol is present as the nucleophilic donor. It has been shown to be part of a superfamily that includes cardiolipin synthases, phosphatidyl serine synthases, poxvirus envelope proteins and several endonucleases.
Reference protein: P84147
Reaction: 1,2-diacyl-sn-glycero-3-phosphocholine (CHEBI:57643) + water (CHEBI:15377) => choline (CHEBI:15354) + 1,2-diacyl-sn-glycerol 3-phosphate(2-) (CHEBI:58608) + hydron (CHEBI:15378)

Catalytic residues:
- His167 (His170 in PDB 1v0y chain A, CATH 3.30.870.10): covalently attached, nucleofuge, nucleophile
- Asp199 (Asp202 in PDB 1v0y chain A, CATH 3.30.870.10): electrostatic stabiliser, modifies pKa
- His440 (His448 in PDB 1v0y chain A, CATH 3.30.870.10): increase nucleophilicity, proton acceptor, proton donor
- Asp465 (Asp473 in PDB 1v0y chain A, CATH 3.30.870.10): electrostatic stabiliser, increase nucleophilicity

Mechanism proposal 1 (rating 3 of 3): The catalysed hydrolysis reaction occurs in two steps. First, nucleophilic attack by His 170 on the substrate phosphate leads to displacement of the alcohol head group (e.g. choline if the substrate is phosphatidyl choline) and formation of a His-phosphatidate intermediate with a covalent P-N bond to His 170 N-epsilon. The departing polar head group is protonated by His 448. In the second step, His 448 deprotonates a water molecule that attacks the His-phosphatidate intermediate to displace His 170 and produce phosphatidate. Asp 473 and Asp 202 interact with and modify the pKa values of His 170 and His 448 respectively.
Step 1. His170 attacks the phosphate forming a penta-covalent intermediate.
Step 2. The penta-covalent intermediate collapses and His448 donates a proton to the choline leaving group.
Step 3. His448 deprotonates a water molecule, activating it for nucleophilic attack on the phosphate. This causes His170 to be displaced.
Chemical components: bimolecular nucleophilic addition, intermediate terminated, overall product formed, bimolecular nucleophilic substitution, native state of enzyme regenerated, unimolecular elimination by the conjugate base, overall reactant used, intermediate formation, proton transfer
References: Catalytic mechanism of the phospholipase D superfamily proceeds via a covalent phosphohistidine intermediate (PMID:9689058); The Reaction Mechanism of Phospholipase D from Streptomyces sp. Strain PMF. Snapshots along the Reaction Pathway Reveal a Pentacoordinate Reaction Intermediate and an Unexpected Final Product (PMID:15165852); Mechanism of enzymatic reaction and protein-protein interactions of PLD from a 3D structural model. (PMID:25308783)
